Class: protein

Members:
1. Plasmodium falciparum cyclin-dependent-like kinase CLK3
2. Plasmodium falciparum cGMP-dependent protein kinase
3. Plasmodium falciparum phosphatidylinositol 3-kinase
4. Plasmodium falciparum phosphatidylinositol 4-kinase beta

Target family: Kinases (Plasmodium spp.)